Candidate Homo sapiens genes, from OCR of the figure and alias matching: MRE11, RAD50, ATM

Caption: Mirin is an antiviral polyamide (AVP) sensitizer. Inhibition of MRE11 promotes the effectiveness of chemo- and radio-therapy (left) and antiviral polyamides (AVPs) (right). Inhibitors of DNA repair processes increase cell sensitivity toward therapeutic irradiation and chemotherapeutic agents that act by damaging cellular DNA. Inhibition of, for example, MRE11 or ataxia-telangiectasia mutated (ATM) augments cell death in response to DNA damage by preventing cell cycle arrest and DNA repair. In an analogous manner, Mirin (but not ATM inhibitor KU55933) promotes the degradation of HPV episomal DNA in response to AVPs. MRE11 therefore has a role that protects viral episomes from AVPs that does not require signaling through the ATM/CHK2 pathway [].
Paper: Recent Insights into the Control of Human Papillomavirus (HPV) Genome Stability, Loss, and Degradation. Chris Fisher. J Clin Med. 2015 Feb;4(2):204-230. PMC4366058, F4
Pathway figure: Mirin is an antiviral polyamide (AVP) sensitizer
